Organism: Homo sapiens
Source: PhosphoSitePlus regulatory sites

Modified sites with a known effect (1):
- T135 phosphorylation: STAVKALtGGIAHLF | domain Pyr_redox_2 | function: enzymatic activity, induced | PMID 29358703

Protein: DLD (dihydrolipoamide dehydrogenase)
Protein type: Amino Acid Metabolism - glycine, serine and threonine; Amino Acid Metabolism - valine, leucine and isoleucine degradation; Carbohydrate Metabolism - citrate (TCA) cycle; Carbohydrate Metabolism - glycolysis and gluconeogenesis; Carbohydrate Metabolism - pyruvate; EC 1.8.1.4; Mitochondrial; Oxidoreductase
UniProt: P09622
